Molecular explanation
Dysregulated YAP1/TAZ and TGF-β signaling mediate hepatocarcinogenesis in Mob1a/1b-deficient mice. Miki Nishio, et al. Proc Natl Acad Sci U S A. 2016 Jan 5;113(1):E71-E80. PMC4711826, SF7

Molecular explanation. (A) Model of a molecular explanation for the phenotypes observed in Mob1a/1b-deficient liver. MOB1 deficiency increases the production of cytokines such as TGF-β2,3 and SPP1, which increase fibrosis and inflammatory cells in the liver. Liver damage by fibrosis and inflammatory cells ensues that induces the appearance of oval cells. Activation of YAP1 in oval cells in the absence of MOB1A/1B stimulates cell proliferation, impairs contact inhibition, promotes dedifferentiation resulting in stem/progenitor cell maintenance, and facilitates oval cell infiltration by EMT throughout the liver. TGF-β2,3 also positively regulate YAP1 activation, and the increased TGF-β2,3 and SPP1 present promote a lineage shift from hepatocytes to cholangiocyte-like cells. Under the continuing influence of highly activated YAP1/TAZ, these oval cells and immature cholangiocytes continue to proliferate and eventually undergo malignant transformation. Liver tumors, particularly cHC-CCs and ICCs, are then generated in LMob1DKO mice and soon show enhanced EMT invasion. (B) Cross-talk between the YAP1/TAZ and TGF-βs–SMADs signaling pathways. Engagement of the TGF-βR complex by TGF-β2/3 leads to SMAD2/3 activation, interaction with SMAD4, and translocation of the SMAD complex into the nucleus, where it activates transcription of TGF-β2/3 target genes. Engagement of GPCR inhibits the Hippo pathway leading to YAP1/TAZ activation, a process inhibited by contact inhibition. Nuclear translocation of activated YAP1/TAZ both increases TEAD-mediated transcription of TGF-βs and enhances nuclear translocation of SMAD2/3. Reciprocally, TGF-β2/3-mediated activation of SMAD2/3 may activate YAP1/TAZ and promote its nuclear translocation. Thus, positive cross-talk is observed between the TGF-βs–SMADs pathway and YAP1/TAZ signaling.

Text mining of the figure suggests these Homo sapiens genes: NMUR1, YAP1, SMAD2, TGFB2, TGFB3, TGFBR1, SMAD4, SMAD3
